seletinoid G
Homo sapiens, Comparative Toxicogenomics Database, MeSH C507164

Seletinoid G results in increased expression of protein:
- ELN, FBN1 (PMID 16055107)

Seletinoid G results in decreased expression of protein:
- MMP1 (PMID 16055107)
